Ortholog: Zip8 regulator 1 family protein
KEGG ortholog K29056
Symbol: CXORF38

Genes in model organisms:
Rattus norvegicus (rat): Cxhxorf38
